Reaction: N-(tetracosanoyl)-sphing-4-enine (MNXM1092734) + Phosphatidyl choline(plasmodium,C16:0,C18:1) (MNXM1093827) = Diacylglycerol(plasmodium,C16:0,C18:1) (MNXM1092765) + N-(tetracosanoyl)-sphing-4-enine-1-phosphocholine (MNXM1094130)
Not balanced or not checked.

The same reaction in each source database:
- BiGG: N-(tetracosanoyl)-sphing-4-enine-1-phosphocholine + Diacylglycerol(plasmodium,C16:0,C18:1) = N-(tetracosanoyl)-sphing-4-enine + Phosphatidyl choline(plasmodium,C16:0,C18:1)

Names: Sphingomyelin synthase

Source identifiers: BiGG SMSg_18_1_24_0_pchol_16_0_18_1
MetaNetX MNXR162720
